5-amino-2-ethoxy-N-(3-trifluoromethylphenyl)benzamide
Mus musculus, Comparative Toxicogenomics Database, MeSH C559679

Effects on cell and tissue processes:
- 5-amino-2-ethoxy-N-(3-trifluoromethylphenyl)benzamide inhibits the reaction [Acetic Acid results in increased behavioral response to acetic acid induced pain] (PMID 21372527)
